Ortholog: cytochrome P450 family 1 subfamily A2
KEGG ortholog K07409
Symbol: CYP1A2
EC: 1.14.14.1

[Reactions catalysed]
Dehydroepiandrosterone + H+ + Oxygen + NADPH <=> 16alpha-Hydroxydehydroepiandrosterone + NADP+ + H2O (R03408)
Melatonin + [Reduced NADPH---hemoprotein reductase] + Oxygen <=> 6-Hydroxymelatonin + [Oxidized NADPH---hemoprotein reductase] + H2O (R03629)
Naphthalene + NADPH + Oxygen + H+ <=> (1R,2S)-Naphthalene 1,2-oxide + NADP+ + H2O (R07000)
Naphthalene + NADPH + Oxygen + H+ <=> (1S,2R)-Naphthalene 1,2-oxide + NADP+ + H2O (R07001)
1-Nitronaphthalene + NADPH + Oxygen + H+ <=> 1-Nitronaphthalene-7,8-oxide + NADP+ + H2O (R07021)
1-Nitronaphthalene + NADPH + Oxygen + H+ <=> 1-Nitronaphthalene-5,6-oxide + NADP+ + H2O (R07022)
Linoleate + Oxygen + NADPH + H+ <=> 9(10)-EpOME + NADP+ + H2O (R07055)
Linoleate + Oxygen + NADPH + H+ <=> 12(13)-EpOME + NADP+ + H2O (R07056)
Trichloroethene + NADPH + Oxygen + H+ <=> TCE epoxide + NADP+ + H2O (R07098)
Trichloroethene + NADPH + Oxygen + H+ <=> Chloral + NADP+ + H2O (R07099)
Caffeine + NADPH + Oxygen + H+ <=> 1,7-Dimethylxanthine + NADP+ + Formaldehyde + H2O (R07939)
1,7-Dimethylxanthine <=> 1-Methylxanthine (R07943)
1,7-Dimethylxanthine <=> 1,7-Dimethyluric acid (R07945)
Lidocaine <=> Monoethylglycinexylidide (R08293)
Lidocaine + NADPH + Oxygen + H+ <=> 3-Hydroxylidocaine + NADP+ + H2O (R08294)
Retinoate + [Reduced NADPH---hemoprotein reductase] + Oxygen <=> all-trans-4-Hydroxyretinoic acid + [Oxidized NADPH---hemoprotein reductase] + H2O (R08392)
Aflatoxin B1 + Oxygen + NADPH + H+ <=> Aflatoxin M1 + H2O + NADP+ (R09405)
Aflatoxin B1 + Oxygen + NADPH + H+ <=> Aflatoxin B1-endo-8,9-epoxide + H2O + NADP+ (R09407)
Aflatoxin B1 + Oxygen + NADPH + H+ <=> Aflatoxin B1-exo-8,9-epoxide + H2O + NADP+ (R09408)

[Pathways]
Steroid hormone biosynthesis (map00140)
Caffeine metabolism (map00232)
Tryptophan metabolism (map00380)
Linoleic acid metabolism (map00591)
Retinol metabolism (map00830)
Metabolism of xenobiotics by cytochrome P450 (map00980)
Drug metabolism - cytochrome P450 (map00982)
Metabolic pathways (map01100)
Biosynthesis of secondary metabolites (map01110)
Chemical carcinogenesis - DNA adducts (map05204)
Chemical carcinogenesis - receptor activation (map05207)
Chemical carcinogenesis - reactive oxygen species (map05208)

[Functional classification]
KEGG Orthology (KO) > Brite Hierarchies > Protein families: metabolism > Cytochrome P450
Enzymes > 1. Oxidoreductases > 1.14  Acting on paired donors, with incorporation or reduction of molecular oxygen > 1.14.14  With reduced flavin or flavoprotein as one donor, and incorporation of one atom of oxygen into the other donor > 1.14.14.1  unspecific monooxygenase
Cytochrome P450 > Cytochrome P450, animal type > CYP1 family

[Genes in model organisms]
Homo sapiens (human): CYP1A2
Mus musculus (house mouse): Cyp1a2
Rattus norvegicus (rat): Cyp1a2

[References]
Jaiswal AK et al. Human P3(450): cDNA and complete amino acid sequence. Nucleic Acids Res 14:6773-4 (1986) PMID:3755823
